SMCHD1: innate immunity interactions
Curated in InnateDB. Organism: Homo sapiens.

- EED interacts with SMCHD1 (physical association). anti bait coimmunoprecipitation, epithelial cell, prostate gland, PMID 24457600; affinity chromatography technology, PMID 24457600